DPEP (cpd11618) in ModelSEED biochemistry

formula C4H6N2O3R2, charge 0, mass 131.0; SMILES *C([NH3+])C(=O)NC(*)C(=O)[O-]

Synonyms: Dipeptide; a dipeptide

KEGG C00107; ChEBI 90799

Formed in:
- H2O [inside] + ATP [inside] + DPEP [outside] => ADP [inside] + Phosphate [inside] + H+ [inside] + DPEP [inside] (rxn11227)
- H+ [outside] + DPEP [outside] <=> H+ [inside] + DPEP [inside] (rxn11229)